A KEGG ortholog group

Pathways
  Neuroactive ligand-receptor interaction (map04080)

This ortholog is membrane progestin receptor delta.
KEGG ortholog K26169
Symbol: PAQR6

Genes in model organisms
  Homo sapiens (human): PAQR6
  Mus musculus (house mouse): Paqr6
